Regulated operon: yotK
Species: Bacillus subtilis 168
Database: DBTBS 4.1

Genes
Genes Synonyms Direction Genome position Function COG ID
yotK
- 2153171..2153356

 

Operon evidence: Genome analysis; downstream gene is on the opposite strand
Reference:

Promoters

Binding factor Regulation Location Absolute position Binding seq.(cis-element) Experimental evidence
SigB Promoter ND 2153415..2153457 TCTAGTTTCTCTTTTTAAAAGAGTAGGGTATTGCAAACAACAG Petersohn A, et al. (1999): HB

Terminator

Terminator sequence Absolute position Position from stop codon Free energy [kcal/mol] Downstream of
CATGCATGAGCTCATTGAGTCTTGAATCAACTGGTTTCCATTGTTTTTTCACTAT
       >>>>>>>>>>>        <<<<<<<<<<<
2152942..2152971
200..229
-7.3
yotK
